Curated chemical-gene interactions, Comparative Toxicogenomics Database
Organism: Homo sapiens

Interactions in context:
- the compound promotes the reaction [Glycine Agents binds to and results in decreased activity of GLRA1 protein] (PMID 11049924)

Compound: Propanols (MeSH D020005)
